RHEA:66828: corrinoid adenosyltransferase EutT

Enzyme classification: EC 2.5.1.154, corrinoid adenosyltransferase EutT
Equation: 2 cob(II)alamin + reduced [electron-transfer flavoprotein] + 2 ATP + 2 H2O = 2 adenosylcob(III)alamin + oxidized [electron-transfer flavoprotein] + 2 phosphate + 2 diphosphate + 3 H(+)
Left side:
- 2 x cob(II)alamin: CHEBI:16304; formula C62H88CoN13O14P, charge 0; SMILES CC1=C2N3[C@@H]4[C@H](CC(N)=O)[C@@]2(C)CCC(=O)NC[C@@H](C)OP(=O)([O-])O[C@H]2[C@@H](O)[C@H](O[C@@H]2CO)n2c[n+](c5cc(C)c(C)cc52)[Co-3]325[N+]3=C1[C@@H](CCC(N)=O)C(C)(C)C3=CC1=[N+]2C(=C(C)C2=[N+]5[C@]4(C)[C@@](C)(CC(N)=O)[C@@H]2CCC(N)=O)[C@@](C)(CC(N)=O)[C@@H]1CCC(N)=O
- 2 x ATP [ATP(4−)]: CHEBI:30616; formula C10H12N5O13P3, charge -4; SMILES Nc1ncnc2c1ncn2[C@@H]1O[C@H](COP(=O)([O-])OP(=O)([O-])OP(=O)([O-])[O-])[C@@H](O)[C@H]1O
- 2 x H2O [water]: CHEBI:15377; formula H2O, charge 0; SMILES O
- reduced [electron-transfer flavoprotein]: GENERIC:10686; reactive part FADH2 (CHEBI:58307)
Right side:
- 2 x adenosylcob(III)alamin [cobamamide]: CHEBI:18408; formula C72H100CoN18O17P, charge 0; SMILES CC1=C2N3[C@@H]4[C@H](CC(N)=O)[C@@]2(C)CCC(=O)NC[C@@H](C)OP(=O)([O-])O[C@H]2[C@@H](O)[C@H](O[C@@H]2CO)n2c[n+](c5cc(C)c(C)cc52)[Co-3]325(C[C@H]3O[C@@H](n6cnc7c(N)ncnc76)[C@H](O)[C@@H]3O)[N+]3=C1[C@@H](CCC(N)=O)C(C)(C)C3=CC1=[N+]2C(=C(C)C2=[N+]5[C@]4(C)[C@@](C)(CC(N)=O)[C@@H]2CCC(N)=O)[C@@](C)(CC(N)=O)[C@@H]1CCC(N)=O
- 2 x phosphate [hydrogenphosphate]: CHEBI:43474; formula HO4P, charge -2; SMILES O=P([O-])([O-])O
- 2 x diphosphate [diphosphate(3−)]: CHEBI:33019; formula HO7P2, charge -3; SMILES O=P([O-])([O-])OP(=O)([O-])O
- oxidized [electron-transfer flavoprotein]: GENERIC:10685; reactive part FAD (CHEBI:57692)
- 3 x H(+) [hydron]: CHEBI:15378; formula H, charge 1; SMILES [H+]
Reaction SMILES (left to right): [H][C@]12[C@H](CC(N)=O)[C@@]3(C)CCC(=O)NC[C@@H](C)OP(=O)([O-])O[C@H]4[C@@H](O)[C@H](O[C@@H]4CO)N4/C=[N+](\C5=CC(C)=C(C)C=C54)[Co-3]456N1/C3=C(/C)C1=[N+]4/C(=C\C3=[N+]5/C(=C(/C)C4=[N+]6[C@]2(C)[C@@](C)(CC(N)=O)[C@@H]4CCC(N)=O)[C@@](C)(CC(N)=O)[C@@H]3CCC(N)=O)C(C)(C)[C@@H]1CCC(N)=O.[H][C@]12[C@H](CC(N)=O)[C@@]3(C)CCC(=O)NC[C@@H](C)OP(=O)([O-])O[C@H]4[C@@H](O)[C@H](O[C@@H]4CO)N4/C=[N+](\C5=CC(C)=C(C)C=C54)[Co-3]456N1/C3=C(/C)C1=[N+]4/C(=C\C3=[N+]5/C(=C(/C)C4=[N+]6[C@]2(C)[C@@](C)(CC(N)=O)[C@@H]4CCC(N)=O)[C@@](C)(CC(N)=O)[C@@H]3CCC(N)=O)C(C)(C)[C@@H]1CCC(N)=O.CC1=CC2=C(C=C1C)N(C[C@H](O)[C@H](O)[C@H](O)COP(=O)([O-])OP(=O)([O-])OC[C@H]1O[C@@H](N3C=NC4=C3N=CN=C4N)[C@H](O)[C@@H]1O)C1=C(N2)C(=O)NC(=O)N1.NC1=NC=NC2=C1N=CN2[C@@H]1O[C@H](COP(=O)([O-])OP(=O)([O-])OP(=O)([O-])[O-])[C@@H](O)[C@H]1O.NC1=NC=NC2=C1N=CN2[C@@H]1O[C@H](COP(=O)([O-])OP(=O)([O-])OP(=O)([O-])[O-])[C@@H](O)[C@H]1O.[H]O[H].[H]O[H]>>[H][C@]12[C@H](CC(N)=O)[C@@]3(C)CCC(=O)NC[C@@H](C)OP(=O)([O-])O[C@H]4[C@@H](O)[C@H](O[C@@H]4CO)N4/C=[N+](\C5=CC(C)=C(C)C=C54)[Co-3]456(C[C@H]7O[C@@H](N8/C=N\C9=C8N=CN=C9N)[C@H](O)[C@@H]7O)N1C3=C(C)C1=[N+]4/C(=C\C3=[N+]5/C(=C(/C)C4=[N+]6[C@]2(C)[C@@](C)(CC(N)=O)[C@@H]4CCC(N)=O)[C@@](C)(CC(N)=O)[C@@H]3CCC(N)=O)C(C)(C)[C@@H]1CCC(N)=O.[H][C@]12[C@H](CC(N)=O)[C@@]3(C)CCC(=O)NC[C@@H](C)OP(=O)([O-])O[C@H]4[C@@H](O)[C@H](O[C@@H]4CO)N4/C=[N+](\C5=CC(C)=C(C)C=C54)[Co-3]456(C[C@H]7O[C@@H](N8/C=N\C9=C8N=CN=C9N)[C@H](O)[C@@H]7O)N1C3=C(C)C1=[N+]4/C(=C\C3=[N+]5/C(=C(/C)C4=[N+]6[C@]2(C)[C@@](C)(CC(N)=O)[C@@H]4CCC(N)=O)[C@@](C)(CC(N)=O)[C@@H]3CCC(N)=O)C(C)(C)[C@@H]1CCC(N)=O.CC1=CC2=C(C=C1C)N(C[C@H](O)[C@H](O)[C@H](O)COP(=O)([O-])OP(=O)([O-])OC[C@H]1O[C@@H](N3C=NC4=C3N=CN=C4N)[C@H](O)[C@@H]1O)C1=NC(=O)[N-]C(=O)C1=N2.O=P([O-])([O-])O.O=P([O-])([O-])O.O=P([O-])([O-])OP(=O)([O-])O.O=P([O-])([O-])OP(=O)([O-])O.[H+].[H+].[H+]
Status: approved, chemically balanced.
Cross-references: MetaCyc RXN-19336
Comment: Multi-step reaction: RHEA:56788 + RHEA:56792 + RHEA:56796 + RHEA:14157

Enzymes curated in Swiss-Prot (3 proteins, 3 organisms):
- Salmonella typhimurium (strain LT2 / SGSC1412 / ATCC 700720): eutT, Corrinoid adenosyltransferase EutT (Q9ZFV4; experimental; PMID:16636051)
- Escherichia coli (strain K12): eutT, Corrinoid adenosyltransferase EutT (P65643; by similarity)
- Escherichia coli O6:H1 (strain CFT073 / ATCC 700928 / UPEC): eutT, Corrinoid adenosyltransferase EutT (P65644; by similarity)

Literature: PMID:24336938, PMID:26886077, PMID:25914129, PMID:16636051
